Riboflavin metabolism

Organism: Theileria annulata Ankara
Source: Library of Apicomplexan Metabolic Pathways (LAMP)

Enzymes:
- Riboflavin kinase; EC Number: 2.7.1.26; Gene id: TA20540
- FAD synthetase; EC Number: 2.7.7.2; Gene id: Missing in annotation
- Acid phosphatase; EC Number: 3.1.3.2; Gene id: TA05605
- Acid phosphatase; EC Number: 3.1.3.2; Gene id: TA05626

Riboflavin, also known as vitamin B2 is an important component of the cofactors FAD and FMN. These cofactors form part of flavoproteins and essential for many metabolic pathways including fatty acid metabolism, citrate cycle and electron transport chain. FAD is a crucial electron acceptor in addition to NAD+ and NADP+ in these pathways. The apicomplexans Plasmodium, Toxoplasma, Theileria and Babesia species do not possess the metabolic ability to synthesise riboflavin de novo and therefore the enzymes involved in synthesis of riboflavin from GTP and ribulose 5-phosphate are absent in both genomes. These species salvage riboflavin from host and generate FMN and FAD de novo as these possess the enzymes riboflavin kinase and FAD synthase.
